Organism: Macrococcus caseolyticus JCSC5402
Source: RegPrecise 3
Regulator type: RNA regulatory element
Size: 2 genes in 1 operons
Method: comparative genomics reconstruction; positions are relative to the first gene's start codon

Regulated operons:
Operon cysE-cysS
  Element: TCAAGGTATGAGACT... at -153 (score 73.6)
  cysE (MCCL_1879): Serine acetyltransferase (EC 2.3.1.30)
  cysS (MCCL_1878): Cysteinyl-tRNA synthetase (EC 6.1.1.16)

Regulon: T-box(Cys) regulon
Biological process: Amino acid metabolism
Effector: Cys-tRNA
Regulator family: RF00230
Regulog: T-box(Cys) - Staphylococcaceae
